Norepinephrine
Bos taurus, Comparative Toxicogenomics Database, MeSH D009638

Norepinephrine results in decreased activity of protein:
- NT5E (PMID 18404487)
